Data on one enzyme class from the literature (BRENDA)
Reaction and mechanism in Nocardia sp.: alpha-pinene oxide = (Z)-2-methyl-5-isopropylhexa-2,5-dienal (mechanism) [Griffiths 1987a]
Natural substrates and products in Nocardia sp.: alpha-pinene oxide -> (Z)-2-methyl-5-isopropylhexa-2,5-dienal (alpha-pinene oxide is an intermediate in the degradation of alpha-pinene by Nocardia sp. strain P18.3 and some Pseudomonas strains, inducible by growth with alpha-pinene) [Griffiths 1987a]
Substrates and products in Nocardia sp.: alpha-pinene oxide -> (Z)-2-methyl-5-isopropylhexa-2,5-dienal (both rings of pinene are cleaved) [Griffiths 1987a, Griffiths 1987b]
Cofactors in Nocardia sp.: enzyme is devoid of prosthetic groups and has no cofactor requirement [Griffiths 1987a]
Inhibitors (-) in Nocardia sp.: 5,5'-dithiobis(2-nitrobenzoate) [Griffiths 1987a]; beta-Pinene oxide [Griffiths 1987a]; Carvone [Griffiths 1987a]; limonene oxide [Griffiths 1987a]; p-hydroxymercuribenzoate [Griffiths 1987a]; Pinan-3-ol [Griffiths 1987a]; Pinan-3-one [Griffiths 1987a]; Pinane derivatives with substituent groups at carbon 3 [Griffiths 1987a]; sodium arsenite (weak) [Griffiths 1987a]; Sulfhydryl reactive compounds [Griffiths 1987a]; Terpene epoxides [Griffiths 1987a]
KM in Nocardia sp.: 0.009 mM for alpha-Pinene oxide (pH 9.0, 30°C) [Griffiths 1987a]
kcat in Nocardia sp.: 250 s-1 for alpha-Pinene oxide (pH 9.0, 30°C) [Griffiths 1987a]
Specific activity in Nocardia sp.: 312 µmol/min/mg [Griffiths 1987a]
Localisation in Nocardia sp.: soluble [Griffiths 1987a]
Source tissue in Nocardia sp.: culture condition:alpha-pinene-grown cell [Griffiths 1987a, Griffiths 1987b]
Subunits in Nocardia sp.: x * 17000 + x * 22000, SDS-PAGE [Griffiths 1987a]
Molecular weight in Nocardia sp.: 17000 Da (x * 17000 + x * 22000, SDS-PAGE) [Griffiths 1987a]; 22000 Da (x * 17000 + x * 22000, SDS-PAGE) [Griffiths 1987a]; 50000 Da (ultracentrifugal analysis) [Griffiths 1987a]
pH optimum in Nocardia sp.: 7-10 (no significant variation in activity over this range) [Griffiths 1987a]
Temperature optimum in Nocardia sp.: 30 °C (assay at) [Griffiths 1987a]
pI in Nocardia sp.: 4 (isoelectric focusing) [Griffiths 1987a]
Stability in Nocardia sp.: retains activity after prolonged dialysis [Griffiths 1987a]
Storage in Nocardia sp.: 4°C, 10 days, 7% loss of activity [Griffiths 1987a]
Purification in Nocardia sp.: strain P18.3 [Griffiths 1987a]
Natural substrates and products in Pseudomonas rhodesiae: alpha-pinene oxide -> (Z)-2-methyl-5-isopropylhexa-2,5-dienal [Dubessay 2018]
Substrates and products in Pseudomonas rhodesiae: alpha-pinene oxide -> (Z)-2-methyl-5-isopropylhexa-2,5-dienal (both rings of pinene are cleaved; product: i.e. isonovalal, optimization studies of synthesis) [Fontanille 2002]; alpha-pinene oxide -> (Z)-2-methyl-5-isopropylhexa-2,5-dienal (product: i.e. isonovalal, optimization studies of synthesis) [Fontanille 2003]; alpha-pinene oxide -> (Z)-2-methyl-5-isopropylhexa-2,5-dienal [Linares 2008]
Cofactors in Pseudomonas rhodesiae: no cofactor requirements [Linares 2008]
Inhibitors (-) in Pseudomonas rhodesiae: (Z)-2-Methyl-5-isopropylhexa-2,5-dienal (irreversible inactivation) [Fontanille 2003]
Specific activity in Pseudomonas rhodesiae: 45 µmol/min/mg (crude extract) [Linares 2008]; 120 µmol/min/mg (after 13fold purification) [Linares 2008]
Source tissue in Pseudomonas rhodesiae: culture condition:alpha-pinene-grown cell [Fontanille 2002]
Subunits in Pseudomonas rhodesiae: x * 25000, SDS-PAGE [Dubessay 2018]; x * 23700, calculated from amino acid sequence [Dubessay 2018]
pI in Pseudomonas rhodesiae: 5.2 (calculated from amino acid sequence) [Dubessay 2018]
Stability in Pseudomonas rhodesiae: inactivation of purified enzyme is mainly due to its direct contact with the hexadecane/water interface leading to precipitation [Linares 2008]
Organic solvents in Pseudomonas rhodesiae: high stability of enzyme system towards organic solvent [Fontanille 2003]
Cloning in Pseudomonas rhodesiae: expressed in Escherichia coli BL21(lambdDE3) cells [Dubessay 2018]
Purification in Pseudomonas rhodesiae: DEAE-Sephacel column chromatography and Superdex 75 gel filtration [Linares 2008]; Ni-NTA column chromatography, and Superdex 200 gel filtration [Dubessay 2018]
Reaction and mechanism in Pseudomonas fluorescens: alpha-pinene oxide = (Z)-2-methyl-5-isopropylhexa-2,5-dienal (pathway) [Colocousi 1996]
Natural substrates and products in Pseudomonas fluorescens: alpha-pinene oxide -> (Z)-2-methyl-5-isopropylhexa-2,5-dienal (enzyme is involved in the pathway of the metabolism of alpha-pinene) [Colocousi 1996]
Substrates and products in Pseudomonas fluorescens: alpha-pinene oxide -> (Z)-2-methyl-5-isopropylhexa-2,5-dienal [Colocousi 1996]
Source tissue in Pseudomonas fluorescens: culture condition:alpha-pinene-grown cell [Colocousi 1996]
Natural substrates and products in Pseudomonas rhodesiae CIP 107491: alpha-pinene oxide -> (Z)-2-methyl-5-isopropylhexa-2,5-dienal [Dubessay 2018]
Substrates and products in Pseudomonas rhodesiae CIP 107491: alpha-pinene oxide -> (Z)-2-methyl-5-isopropylhexa-2,5-dienal [Linares 2008]
Natural substrates and products in Nocardia sp. P18.3: alpha-pinene oxide -> (Z)-2-methyl-5-isopropylhexa-2,5-dienal (alpha-pinene oxide is an intermediate in the degradation of alpha-pinene by Nocardia sp. strain P18.3 and some Pseudomonas strains, inducible by growth with alpha-pinene) [Griffiths 1987a]
Substrates and products in Nocardia sp. P18.3: alpha-pinene oxide -> (Z)-2-methyl-5-isopropylhexa-2,5-dienal (both rings of pinene are cleaved) [Griffiths 1987a, Griffiths 1987b]
Substrates and products in Pseudomonas sp.: alpha-pinene oxide -> (Z)-2-methyl-5-isopropylhexa-2,5-dienal [Griffiths 1987b]
Source tissue in Pseudomonas sp.: culture condition:alpha-pinene-grown cell [Griffiths 1987b]
Natural substrates and products in Pseudomonas fluorescens NCIMB 11671: alpha-pinene oxide -> (Z)-2-methyl-5-isopropylhexa-2,5-dienal (enzyme is involved in the pathway of the metabolism of alpha-pinene) [Colocousi 1996]
Substrates and products in Pseudomonas fluorescens NCIMB 11671: alpha-pinene oxide -> (Z)-2-methyl-5-isopropylhexa-2,5-dienal [Colocousi 1996]
Substrates and products in Pseudomonas rhodesiae PF1: alpha-pinene oxide -> (Z)-2-methyl-5-isopropylhexa-2,5-dienal (both rings of pinene are cleaved; product: i.e. isonovalal, optimization studies of synthesis) [Fontanille 2002]; alpha-pinene oxide -> (Z)-2-methyl-5-isopropylhexa-2,5-dienal (product: i.e. isonovalal, optimization studies of synthesis) [Fontanille 2003]
Substrates and products in Pseudomonas sp. NCIB 10684: alpha-pinene oxide -> (Z)-2-methyl-5-isopropylhexa-2,5-dienal [Griffiths 1987b]

Enzyme: EC 5.5.1.10: alpha-pinene-oxide decyclase.
KEGG pathways: Limonene and pinene degradation
Protein in Nocardia sp.: studied in [Griffiths 1987a, Griffiths 1987b]
Protein in Pseudomonas rhodesiae: studied in [Fontanille 2002, Fontanille 2003, Linares 2008]; A0A0U2U334 [Dubessay 2018]
Names used in Pseudomonas rhodesiae: alpha-pinene oxide lyase [Linares 2008, Dubessay 2018]; Pralpha-POL [Dubessay 2018]
Protein in Pseudomonas fluorescens: wild-type and mutant cultures [Colocousi 1996]
Protein in Pseudomonas rhodesiae CIP 107491: studied in [Linares 2008]; A0A0U2U334 [Dubessay 2018]
Protein in Nocardia sp. P18.3: studied in [Griffiths 1987a, Griffiths 1987b]
Protein in Pseudomonas sp.: and strain NCIB 11671 [Griffiths 1987b]
Protein in Pseudomonas fluorescens NCIMB 11671: wild-type and mutant cultures [Colocousi 1996]
Protein in Pseudomonas rhodesiae PF1: studied in [Fontanille 2002, Fontanille 2003]
Protein in Pseudomonas sp. NCIB 10684: and strain NCIB 11671 [Griffiths 1987b]

References:
[Griffiths 1987a] Griffiths, E.T.; Harries, P.C.; Jeffcoat, R.; Trudgill, P.W. Purification and properties of a alpha-pinene oxide lyase from Nocardia sp. strain P18.3 (1987), J. Bacteriol., 169, 4980-4983.
[Griffiths 1987b] Griffiths, E.T.; Bociek, S.M.; Harries, P.C.; Jeffcoat, R.; Sissons, D.J.; Trudgill, P.W. Bacterial metabolism of alpha-pinene: pathway from alpha-pinene oxide to acyclic metabolites in Nocardie sp. strain P18.3 (1987), J. Bacteriol., 169, 4972-4979.
[Colocousi 1996] Colocousi, A.; Saqib, K.M.; Leak, D.J. Mutants of Pseudomonas fluorescens NCIMB 11671 defective in the catabolism of alpha-pinene (1996), Appl. Microbiol. Biotechnol., 45, 822-830.
[Fontanille 2002] Fontanille, P.; Le Fleche, A.; Larroche, C. Pseudomonas rhodesiae PF1: A new and efficient biocatalyst for production of isonovalal from alpha-pinene oxide (2002), Biocatal. Biotransform., 20, 413-421.
[Fontanille 2003] Fontanille, P.; Larroche, C. Optimization of isonovalal production from alpha-pinene oxide using permeabilized cells of Pseudomonas rhodesiae CIP 107491 (2003), Appl. Microbiol. Biotechnol., 60, 534-540.
[Linares 2008] Linares, D.; Fontanille, P.; Larroche, C. Protective effect of biomass components against interfacial inactivation of alpha-pinene oxide lyase from Pseudomonas rhodesiae CIP 107491 (2008), Food Technol. Biotechnol., 46, 202-207.
[Dubessay 2018] Dubessay, P.; Larroche, C.; Fontanille, P. Cloning and characterization of the gene encoding alpha-pinene oxide lyase enzyme (Pralpha-POL) from Pseudomonas rhodesiae CIP 107491 and production of the recombinant protein in Escherichia coli (2018), Appl. Biochem. Biotechnol., 185, 676-690 .